Organism: Yersinia pseudotuberculosis serotype O:3 (strain YPIII)

Sub-pathway: CTP from cytidine
Step 1 of 3: Uridine kinase, gene udk (YPK_2552), UniProt B1JPY6, EC 2.7.1.48
  uridine + ATP = UMP + ADP + H(+) [RHEA:16825]
  cytidine + ATP = CMP + ADP + H(+) [RHEA:24674]
  Location: Cytoplasm
  Evidence for the pathway: by sequence model

Pathway: CTP biosynthesis via salvage pathway (pyrimidine metabolism) in Yersinia pseudotuberculosis serotype O:3 (strain YPIII).
